Bifunctional protein hldE (hldE, PA4996); also called D-beta-D-heptose 7-phosphate kinase, D-beta-D-heptose 7-phosphotransferase, D-beta-D-heptose 1-phosphate adenosyltransferase

Organism: Pseudomonas aeruginosa PAO1
General function: Involved in phosphotransferase activity, alcohol group as acceptor
Specific function: Catalyzes the ADP transfer to D-glycero-D-manno-heptose 1-phosphate, yielding ADP-D,D-heptose

Gene Ontology
Function: catalytic activity; nucleotidyltransferase activity; phosphotransferase activity, alcohol group as acceptor; transferase activity; transferase activity, transferring phosphorus-containing groups
Process: biosynthetic process; carbohydrate metabolic process; metabolic process; primary metabolic process